# thebaine 6-O-demethylase
EC 1.14.11.31
Class: Oxidoreductases > Acting on paired donors, with incorporation or reduction of molecular oxygen > With 2-oxoglutarate as one donor, and incorporation of one atom of oxygen into each donor
Systematic name: thebaine,2-oxoglutarate:oxygen oxidoreductase (6-O-demethylating)
Also called: T6ODM

## Reaction
  thebaine + 2-oxoglutarate + O2 = neopinone + formaldehyde + succinate + CO2

## Reactions in KEGG
  Oripavine + 2-Oxoglutarate + Oxygen <=> Morphinone + Formaldehyde + Succinate + CO2 (R03698)
  Thebaine + 2-Oxoglutarate + Oxygen <=> Neopinone + Formaldehyde + Succinate + CO2 (R05126)

## Substrates
  thebaine; 2-oxoglutarate; O2

## Products
  neopinone; formaldehyde; succinate; CO2

## Pathways
  Isoquinoline alkaloid biosynthesis (map00950)
  Metabolic pathways (map01100)
  Biosynthesis of secondary metabolites (map01110)

## Comment
  Requires Fe2+. Catalyses a step in morphine biosynthesis. The product neopinione spontaneously rearranges to the more stable codeinone. The enzyme also catalyses the 6-O-demethylation of oripavine to morphinone, with lower efficiency.

## Orthologs
  thebaine 6-O-demethylase (T6ODM, K14976)

## History
  EC 1.14.11.31 created 2010

## References
  Hagel JM and Facchini PJ. Dioxygenases catalyze the O-demethylation steps of morphine biosynthesis in opium poppy. Nat Chem Biol 6:273-5 (2010) PMID:20228795
